# TC 9.B: Putative transport proteins

Putative uncharacterized transport proteins. Putative transport protein families are grouped in this subclass and will either be classified elsewhere when the transport function of a member becomes established, or will be eliminated from the TC classification system if the proposed transport function is disproven. These families include a member or members for which a transport function has been suggested, but evidence for such a function is not yet compelling.
9.B.15 The 4 TMS YbhQ (YbhQ) Family
9.B.23 The TMEM106 (TMEM106) Family
9.B.31 The PlsY/YqiH (PlsY) Family
9.B.44 The YiaA-YiaB (YiaAB) Family
9.B.56 The Bacterial Disease Resistance and Oomycete Disease Susceptibility Protein, PIMP1 (PIMP1) Family
9.B.72 The 4 TMS GlpM (GlpM) Family
9.B.82 The Endoplasmic Reticulum Retrieval Protein1 (Putative Heavy Metal Transporter) (Rer1) Family
9.B.98 The DUF95 (DUF95) Family
9.B.102 The YedE/YeeE (YedE/YeeE) Family
9.B.110 The DUF2339 (DUF2339) Family
9.B.117 The DUF4190 (DUF4190) Family
9.B.120 The DUF554 (DUF554) Family
9.B.121 The AsmA (AsmA) Family
9.B.125 The AmpE/CobD (AmpE/CobD) Family
9.B.127 The DUF2919 (PF11143) Family
9.B.141 The YibE/F (YibE/F) Family
9.B.144 The DUF3367 (DUF3367) Family
9.B.149 The M50 Peptidase (M50-P) Family
9.B.179 The MscS/DUF475 (DUF475) Family
9.B.206 The TMEM199 (TMEM199) Family
9.B.209 The DUF2633 (DUF2633) Family
9.B.210 The DUF4870 (DUF4780) Family
9.B.221 The 5 TMS YgjV (YgjV) Family
9.B.228 The TMEM18 (TMEM18) Family
9.B.248 The DUF2070 (DUF2070) Family
9.B.263 The DUF2232 (DUF2232) Family
9.B.277 The Dystroglycan (DG) Family
9.B.286 The DUF1361 (DUF1361) Family
9.B.294 The Archaeal 5 TMS (Ar5) Family
9.B.300 The 4 TMS DUF420 (DUF420) Family
9.B.309 The DUF2177 (DUF2177) Family
9.B.325 The Putative ABC4 (ABC4) Family
9.B.330 The DUF4013 (DUF4013) Family
9.B.356 The TMEM31 (TMEM31) Family
9.B.363 The Divergen PAP2 (PAP2) Family
9.B.366 The TMEM117 (TMEM117) Family
9.B.368 The TMEM194A (TMEM194A) Family
9.B.376 The SARS9b (SARS9b) Family
9.B.383 The DUF2637 (DUF2637) Family
9.B.389 The TMEM88 (TMEM88) Family
9.B.393 The DUF2231 (DUF2231) Family
9.B.401 The DUF1761 (DUF1761) Family
9.B.408 The DUF401 (DUF401) Family
9.B.410 The Viral E3 CR1 (E3-CR1) Family
9.B.411 The Prominin (Prominin) Family
9.B.413 The TMEM119 (TMEM119) Family
9.B.421 The Sanpodo (Spdo) Family
9.B.423 The Tysrosinase (TYR) Family
9.B.434 The Adipogenin (Adig) Family
9.B.452 The Mucin13 (Muc13) Family
9.B.453 The Ninjurin (NINJ) Family
9.B.456 The ELMOD3 (ELMOD3) Family
9.B.458 The Lipoprotein E (LPOE) Family

9.B.1  The Integral Membrane CAAX Protease (CAAX Protease) Family
9.B.2  The Integral Membrane CAAX Protease-2 (CAAX Protease2) Family
9.B.3  The Cysteine Protease Binding Protein-8 (CPBP8) Family
9.B.4  The Universal Stress Protein-B (UspB) Family
9.B.5  The KX Blood-group Antigen (KXA) Family
9.B.6  The ΦX174 Lysis Protein E (ΦX174-E) Family
9.B.7  The Putative Sulfate Transporter (CysZ) Family
9.B.8  The DUF2157 (DUF2157) Family
9.B.9  The Urate Transporter (UAT) Family
9.B.10  The Putative Tripartite Zn2+ Transporter (TZT) Family
9.B.11  The Dense Granule Protein 6 (GRA6) Family
9.B.12  The Sensitivity to Sodium or Salt Stress-induced Hydrophobic Peptide (Sna) Family
9.B.13  The Putative Pore-forming Entericidin (ECN) Family
9.B.14  The Putative Heme Handling Protein (HHP) Family
9.B.15  The 4 TMS YbhQ (YbhQ) Family
9.B.16  The Putative Ductin Channel (Ductin) Family
9.B.17  The VAMP-associated protein (VAP) Family
9.B.18  The Xanthan Glycosyl Transferase, GumD (GumD) Family
9.B.19  The Plasmodium Early Transcribed Ring Stage Membrane Protein (ETRAMP) Family
9.B.20  The Putative Mg2+ Transporter-C (MgtC) Family
9.B.21  The Frataxin (Frataxin) Family
9.B.22  The Leukotoxin Secretion Morphogenesis Protein C (MorC) Family
9.B.23  The TMEM106 (TMEM106) Family
9.B.24  The DUF805 or PF05656 (DUF805) Family
9.B.25  The Mitochondrial Inner/Outer Membrane Fusion (MMF) Family
9.B.26  The Regulator of ER Stress and Autophagy TMEM208 (TMEM208) Family
9.B.27  The Death Effector Domain A (DedA) Family
9.B.28  The Putative Essential Component of the MusEFGKI ABC Transporter, MusI (MusI) Family
9.B.29  The 4-5 TMS Putative Chaperone (4-5PC) Family
9.B.30  The Xanthan Gum Polysaccharide Biosynthesis/Export, GumE (GumE) Family
9.B.31  The PlsY/YqiH (PlsY) Family
9.B.32  The DUF3302 or Pfam11742 (YibI) Family
9.B.33  The Sensor Histidine Kinase (SHK) Family
9.B.34  The Kinase/Phosphatase/Cyclic-GMP Synthase/Cyclic di-GMP Hydrolase (KPSH) Family
9.B.35  The Putative Thyronine-Transporting Transthyretin (Transthyretin) Family
9.B.36  The Acid Resistance Membrane Protein (HdeD) Family
9.B.37  The Huntington-interacting Protein 14 (HIP14) Family
9.B.38  The Myelin Proteolipid Protein (MPLP) Family
9.B.39  The Long Chain Fatty Acid Translocase (lcFAT) Family
9.B.40  The DotA/TraY (DotA/TraY) Family
9.B.41  The Occludin (Occludin) Family
9.B.42  The ExeAB (ExeAB) Secretin Assembly/Export Complex Family
9.B.43  The Cytochrome c:Urate Oxidoreductase (PuuD) Family
9.B.44  The YiaA-YiaB (YiaAB) Family
9.B.45  The Fungal Mating-type Pheromone Receptor (MAT-PR) Family
9.B.46  The Staphylococcus aureus Putative Quorum Sensing Peptide Exporter, AgrB (AgrB) Family
9.B.47  The γ-Secretase (γ-Secretase) Family
9.B.48  The Cyclotide (Cyclotide) Family
9.B.49  The Unknown IT-2 (UIT2) Family
9.B.50  The Outer Membrane Beta-barrel Endoprotease, Omptin (Omptin) Family
9.B.51  The Uncharacterized DUF202/YidH (YidH) Family
9.B.52  The Unknown IT-5 (UIT5) Family
9.B.53  The 6 TMS Chlamydial Protein (C6P) Family
9.B.54  The Unknown IT-7 (UIT7) Family
9.B.55  The 4 TMS DUF307/YccF (DUF307) Family
9.B.56  The Bacterial Disease Resistance and Oomycete Disease Susceptibility Protein, PIMP1 (PIMP1) Family
9.B.57  The Conidiation and Conidial Germination Protein (CCGP) Family
9.B.58  The Uncharacterized Bacterial 4 TMS Protein (UB4P) Family
9.B.59  The Putative Peptide Transporter Carbon Starvation CstA (CstA) Family
9.B.60  The Glutamine Dumper 1 (GDU1) Family
9.B.61  The Putative Pore-forming Hydrogenosomal Membrane Protein Hmp35 (Hmp35 ) Family
9.B.62  The Copper Resistance (CopD) Family
9.B.63  The Yeast Pheromone-induced Plasma Membrane Mating Cell Fusion Protein (PRM1) Family
9.B.64  The Putative Cholesterol Transporter (Start1) Family
9.B.65  The Putative Transporter (YhgE) Family
9.B.66  The Propionicin PLG-1 (Propionicin PLC-1) Family
9.B.67  The O-antigen Polymerase (OAP) Family
9.B.68  The Putative Na-independent Organic Solute Carrier Protein (OSCP1) Family
9.B.69  The Putative Cobalt Transporter (CbtAB) Family
9.B.70  The Multicomponent Putative SpoIIIAE Exporter (SpoIIIA-E) Family
9.B.71  The Camphor Resistance (CrcB) Family
9.B.72  The 4 TMS GlpM (GlpM) Family
9.B.73  The Chloroplast Envelope/Cyanobacterial Membrane Protein (CemA) Family
9.B.74  The Phage Infection Protein (PIP) Family
9.B.75  The Ethanol Utilization/Transport (Eut) Protein Family
9.B.76  The Goadsporin Immunity Protein, GodI (GodI) Family
9.B.77  The Meckel Syndrome Protein (Meckelin) Family
9.B.78  The Minor Capsid Protein, gp7 of Baccilus subtilis Phage SPP1 (gp7) Family
9.B.79  The Putative Metal Transporter (PmtA) Family
9.B.80  The Bacillus Phage φ29 (a Podovirus) DNA Ejection System (φ29-E) Family
9.B.81  The MceB Immunity Protein (MceB) Family
9.B.82  The Endoplasmic Reticulum Retrieval Protein1 (Putative Heavy Metal Transporter) (Rer1) Family
9.B.83  The Possible Outer Membrane Secretory Protein LeoA (LeoA) Family
9.B.84  The Hepatic Selenoprotein-P (SelP or SePP) Family
9.B.85  The Outer Membrane Lipoprotein-A (OmlA) Family
9.B.86  The Propionicin (Propionicin) Family
9.B.87  The Selenoprotein P Receptor (SelP-Receptor) Family
9.B.88  The Putative Selenoprotein P Hydrogen Selenide Uptake Protein (SelP) Family
9.B.89  The Putative Channel-forming 3 TMSs MamF (MamF) Family
9.B.90  The Putative Channel Forming 2 TMSs MamC (MamC) Family
9.B.91  The Bacteriocin 41 Immunity Protein (Bac41IP) Family
9.B.92  The Folate Receptor (FR) Family
9.B.93  The Spanin (Spanin) Family
9.B.94  The Male Sterility-Associated Mitochondrial Protein (MSMP) Family
9.B.95  The MamG (LG)4 repeat (MamG) Family
9.B.96  The PE-PGRS Protein Family
9.B.97  The Acyltransferase-3/Putative Acetyl-CoA Transporter (ATAT) Family
9.B.98  The DUF95 (DUF95) Family
9.B.99  The MltA-interacting Protein (MipA) Family
9.B.100  The Phage Shock Protein (Psp) Family
9.B.101  The Cytotoxin-associated Gene Product (CagA) Family
9.B.102  The YedE/YeeE (YedE/YeeE) Family
9.B.103  The Putative Ca2+ Uniporter (GC1qR) Family
9.B.104  The Rhomboid Protease (Rhomboid) Family
9.B.105  The Lead Resistance Fusion Protein (PbrBC) Family
9.B.106  The Pock Size-determining Protein (PSDP) Family
9.B.107  The 8TMS Putative Permease (8-PP) Family
9.B.108  The Putative 7/8 TMS Porter (P7/8P) Family
9.B.109  The Putative Archaeal 2 TMS Holin (A2-Hol) Family
9.B.110  The DUF2339 (DUF2339) Family
9.B.111  The 6TMS Lysyl tRNA synthetase (LysS) Family
9.B.112  The Stress-inducible Transmembrane Protein (TMPIT1) Family
9.B.113  The Collagen Secretory Protein, Mia3 (Mia3) Family
9.B.114  The Vancomycin-sensitivity protein (SanA) Family
9.B.115  The Steroid 5alpha-reductase/Lamin B Receptor (LBR) Family
9.B.116  The Transporter, YvqF (YvqF) Family
9.B.117  The DUF4190 (DUF4190) Family
9.B.118  The 11 or 12 TMS YhfT (YhfT) Family
9.B.119  The Glycan Synthase, Fks1 (Fks1) Family
9.B.120  The DUF554 (DUF554) Family
9.B.121  The AsmA (AsmA) Family
9.B.122  The DUF3592 or PF12158 (DUF3592) Family
9.B.123  The Lysosomal 7-TMS (TM7SF1) Family
9.B.124  The DUF805 or PF05656 (DUF805) Family
9.B.125  The AmpE/CobD (AmpE/CobD) Family
9.B.126  The Putative Lipid IV Exporter (YhjD) Family
9.B.127  The DUF2919 (PF11143) Family
9.B.128  The O-antigen Polymerase, WzyE (WzyE) Family
9.B.129  The Membrane Protein MLC1 (MLC1) Family
9.B.130  The Tetraspan Vesicle Membrane Protein (TVP) Family
9.B.131  The Post-GPI Attachment Protein (P-GAP2) Family
9.B.132  The Post-GPI Attachment Protein-3 (P-GAP3) Family
9.B.133  The Ice Nucleation Protein Secretion System (INP-SS) Family
9.B.134  The Lysosomal Autophagy and Apoptosis-related Protein, TMEM192 (TMEM192) Family
9.B.135  The Membrane Trafficking Yip (Yip) Family
9.B.136  The 2 TMS Membrane Protein, YjcH (YjcH) Family
9.B.137  The Putative Cobalt Transporter (CbtC) Family
9.B.138  The Putative Mycobacterial Outer Membrane Porin, LprG (LprG; P27) Family
9.B.139  The Pmf-dissipating Cannabalism Toxin SdpC (SdpC) Family
9.B.140  The 6 TMS (2 TMS x 3) DUF1206 (DUF1206) Family
9.B.141  The YibE/F (YibE/F) Family
9.B.142  The Integral membrane Glycosyltransferase family 39 (GT39) Family
9.B.143  The 6 TMS DUF1275/Pf06912 (DUF1275) Family
9.B.144  The DUF3367 (DUF3367) Family
9.B.145  The DUF389/PF04087 (DUF389) Family
9.B.146  The Putative Undecaprenyl-phosphate N-Acetylglucosaminyl Transferase (MurG) Family
9.B.147  The 10 TMS Integral Membrane Protein (10-IMP) Family
9.B.148  The Bacterial 4 TMS Putative DMT (B-4DMT) Family
9.B.149  The M50 Peptidase (M50-P) Family
9.B.150  The DUF502 or Cog2928 (DUF502) Family
9.B.151  The Uncharacterized 7 TMS Archaeal/Bacterial Protein (7-ABP) Family
9.B.153  The Putative Beta-Barrel Porin/Alpha Amylase or Phenol_MetA-deg (BBP/AA) Family
9.B.154  The Putative Holin-2 (PH-2) Family
9.B.155  The Putative Beta Barrel Porin-3 (BBP3) Family
9.B.156  The Putative 4-10 TMS Permease (4-10P) Family
9.B.157  The Cell Shape-determining MreBCD (MreBCD) Family
9.B.158  The Cut Copper Homeostasis (Cut) Family
9.B.159  The Inclusion Membrane Protein (IncA) Family
9.B.160  The Colicin V Production (CvpA) Family
9.B.161  The Putative Beta Barrel Porin-6 (BBP6) Family
9.B.162  The Putative Propionibacterium Outer Membrane Porin C (PP-OmpC) Family
9.B.163  The Putative Beta Barrel Porin-7 (BBP7) Family
9.B.164  The DUF1302 Putative β-Barrel Porin (DUF1302) Family
9.B.166  The Chloroplastic Cold-regulated 413 inner membrane protein 1, Cor413im1 (Cor413im1) Family
9.B.167  The DUF2860 Putative Beta Barrel Porin (DUF2860) Family
9.B.168  The DUF3078 Putative Porin (DUF3078) Family
9.B.169  The Integral Membrane Protein (8 -10 TMSs) YeiB or DUF418 (YeiB) Family
9.B.170  The DUF3187 Putative Porin (DUF3187) Family
9.B.171  The DUF3575 Putative Porin (DUF3575) Family
9.B.172  The DUF3308 Putative Porin (DUF3308) Family
9.B.173  The Chemokine, CXCL16 (CXCL16) Family
9.B.174  The Two Tunnel Gated C-terminal Processing Protease (CTP) Family
9.B.175  The Putative Uncharacterized Transporter-1 (PUT1) Family
9.B.176  The N-terminal 4 TMS Membrane Protein (4TMP) Family
9.B.177  The Tripartite Attachment Complex 40 (TAC40) Family
9.B.178  The MdmD Complementing Protein 1 (Mcp1) Family
9.B.179  The MscS/DUF475 (DUF475) Family
9.B.182  The Integral Membrane Protein, DUF1129 (DUF1129) Family
9.B.183  The Wzy Glycosyltransferase (EpsG) Family,
9.B.184  The Putative Spirochaete Outer Membrane Omp-like Porin (Sp-Omp) Family
9.B.185  The Putative Bacterial Archaeal Holin (BAH) Family
9.B.187  The Two TMS Maurer's Cleft Protein (MC-2TM) Family
9.B.188  The Transmembrane Emp24 Domain-containing Protein (TMED) Family
9.B.190  The Putative Beta Barrel Porin-8 (BBP8) Family
9.B.191  The Endoplasmic Reticulum Retention Receptor (KDELR) Family
9.B.193  The Proteobacterial 8 TMS Membrane Protein (P8MP) Family
9.B.196  The Integral Membrane Phosphodiesterase, PAP2 or PgpB (PAP2) Family
9.B.198  The Membrane-anchored Lipid-binding Protein (LAM) Family
9.B.199  The 4 TMS PF05225 (PF0225) Family
9.B.200  The 4 TMS TMEM255 or Pfam FAM70 (TMEM255) Family
9.B.201  The 4 TMS TMEM179 (TMEM179) Family
9.B.202  The 4 TMS TMEM128 (TMEM128) Family
9.B.203  The AIG1 Lipid Hydrolase (AIG1) Family
9.B.204  The 4 TMS Ciliary Biogenesis TMEM17 (TMEM17) Family
9.B.206  The TMEM199 (TMEM199) Family
9.B.207  The Starch-binding Domain-containing Protein, Stbd1 (Stbd1) Family
9.B.208  The Vitamin D3 Receptor (VDR) Family
9.B.209  The DUF2633 (DUF2633) Family
9.B.210  The DUF4870 (DUF4780) Family
9.B.211  The 10 TMS Putative Permease (10PP) Family
9.B.212  The Human Simplex Virus-1 gM protein (HSV-gM) Family
9.B.213  The 7 TMS pH Sensor Rim21/PalH (Rim21/PalH) Family
9.B.214  The ER to Golgi Transport Factor (ER/G-TF) Family
9.B.215  The Plasmodium Basal Complex Transmembrane Protein (BTP) Family
9.B.216  The MICOS Complex Component, Mic60 (Mic60) Family
9.B.217  The Transmembrane PrsW Protease (PrsW) Family
9.B.218  The DUF2324 Family of Putative Integral Membrane Metaloproteases (IMMP) Family
9.B.219  The Uncharacterized Bacterial Protein-17 (UBP17) Family
9.B.220  The CAAX Protease Self-Immunity (CAAX-PSI) Family
9.B.221  The 5 TMS YgjV (YgjV) Family
9.B.222  The Small Conserved Uncharacterized Protein with 4 TMS (UP4TM) Family
9.B.223  The 4 TMS DUF2975 or YoaS (YoaS) Family
9.B.224  The 11 TMS uncharacterized protein (11UCP) Family
9.B.225  The Mannosyl Transferase (MptB) Family
9.B.226  The Uncharacterized 9 or 10 TMS Protein (U-TMP1) Family
9.B.227  The Uncharacterized 9 or 10 TMS Protein (YndJ) Family
9.B.228  The TMEM18 (TMEM18) Family
9.B.229  The Transferrin Receptor, CD71, (TFR) Family
9.B.230  The GSH-induced LITAF Domain Protein (GILP) Family
9.B.231  The Die2/ALG10 Glycosyl Transferase (Die2/ALG10) Family
9.B.232  The Parkinson's disease TMEM230 (TMEM230) Family
9.B.233  The Mitosomal β-Barrel Outer Membrane Protein of 30 kDa (MBOMP30) Family
9.B.234  The 4 TMS DUF456 Domain (DUF456) Family
9.B.235  The Mitochondrial Outer Membrane Protein-14 (Om14) Family
9.B.236  The Unculturable Bacterial Uncharacterized 5 TMS Protein-1 (UBUP1) Family
9.B.237  The Ubiquitous Uncharacterized 7 TMS Protein-1 (UUP1) Family
9.B.238  The Uncharacterized Bacterial 5 TMS Protein-1 (UBP1) Family
9.B.239  The Uncharacterized Bacterial 10 - 13 TMS Protein (UBP2) Family
9.B.240  The Uncharacterized Prokaryotic 10 - 12 TMS Protein-1 (UPP1) Family
9.B.241  The Prenyl Transferase (UbiA) Family
9.B.242  The Uncharacterized Protein from Uncultured Bacteria-3 (UPUB3) Family
9.B.243  The Uncharacterized Protein from Unculturable Bacteria-4 (UPUB4) Family
9.B.244  The Uncharacterized Bacterial Protein-3 (UBP3) Family
9.B.245  The 10 TMS Uncharacterized DUF2776 (DUF2776) Family
9.B.246  The Uncharacterized 6 TMS Myxobacterial Protein (MyxoTM) Family
9.B.247  The Mannose 6-Phosphate Receptor (M6PR) Family
9.B.248  The DUF2070 (DUF2070) Family
9.B.249  The Uncharacterized Bacterial 5 TMS Protein-4 (UBP4) Family
9.B.250  The Uncharacterized Prokaryotic 5 TMS Protein-2 (UPP2) Family
9.B.251  The Uncharacterized Protein from Unculturable Bacteria-5 (UPUB5) Family
9.B.252  The Peptidase from Archaea and Bacteria-6 (PAB6) Family
9.B.253  The Uncharacterized Bacterial Protein-5 (UBP5) Family
9.B.254  The Uncharacterized Bacterial Protein-6 (UBP6) Family
9.B.255  The Uncharacterized Protein from Unculturable Bacteria-7 (UPUB7) Family
9.B.256  The Uncharacterized Protein from Unculturable Bacteria-8 (UPUB8) Family
9.B.257  The Uncharacterized Bacterial Protein-7 (UBP7) Family
9.B.258  The Uncharacterized Bacterial Protein-8 (UBP8) Family
9.B.259  The Uncharacterized Archaeal/Bacterial Protein-9 (UABP1) Family
9.B.260  The Uncharacterized Bacterial Protein-9 (UBUP9) Family
9.B.261  The Phospho-Glycerol/Phospho-Glycerate Transferase (PGT) Family
9.B.262  The Uncharacterized Bacterial Protein-10 (UBP10) Family
9.B.263  The DUF2232 (DUF2232) Family
9.B.264  The Uncharacterized Archaeal/Bacterial Protein-11 (UABP11) Family
9.B.265  The Vitamin K Epoxide Reductase (VKER) Family
9.B.266  The Uncharacterized Bacterial Protein-12 (UBP12) Family
9.B.268  The Uncharacterized Bacterial Protein-14 (UBP14) Family
9.B.270  The Uncharacterized Bacterial Protein-16 (UBP16) Family
9.B.271  The 14 TMS Uncharacterized Bacterial Protein-18 (UBP18) Family
9.B.272  The Uncharacterized Protein from Uncultivated Bacteria-10 (UPUB10) Family
9.B.273  The Phosphatidate Cytidylyltransferase (PCT) Family
9.B.274  The Uncharacterized Bacterial Protein-19 (UBP19) Family
9.B.275  The Phosphoethanolamine Transferase (PEAT) Family
9.B.276  The Ciliate 9 TMS Membrane Protein (C9MP) Family
9.B.277  The Dystroglycan (DG) Family
9.B.278  The Organellar-targeting Adaptor Protein Complex (O-APC) Family
9.B.279  The Uncharacterized Archaeal/Bacterial Protein 12 (UABP12) Family
9.B.280  The Particulate Methane Monooxygenase (pMMO) Family
9.B.282  The Isoniazid-resistance (IniABC) Family
9.B.283  The Uncharacterized Small 3 TMS Protein (US3P) Family
9.B.284  The 4 TMS Uncharacterized Bacterial Protein-20 (UBP20) Family
9.B.285  The 4 TMS Phage Infection Protein possibly involved in LPS Export (4PIP) Family
9.B.286  The DUF1361 (DUF1361) Family
9.B.287  The Fat Storage-inducing Transmembrane Protein 2 (FIT2) Family
9.B.288  The Uncharacterized Archaeal 8 TMS (UAr8) Family
9.B.289  The Uncharacterized Archaeal Family 2 of 7 TMSs (Ar2-7) Family
9.B.290  The Uncharacterized Prokaryotic Protein of 8 - 11 TMS (UPP8-11) Family
9.B.291  The Uncharacterized Prokaryotic Protein of 4 TMSs (UPP4) Family
9.B.292  The Uncharacterized Prokaryotic Protein of 8 TMSs (UPP8) Family
9.B.293  The Prokaryotic Sybindin (Sybindin) Family
9.B.294  The Archaeal 5 TMS (Ar5) Family
9.B.295  The Archaeal 6/7 TMS Protein (Ar6/7) Family
9.B.296  The Uncharacterized Archaeal 8/9 TMS (UAr8/9) Family
9.B.297  The Archaeosortase/Exosortase/Rhomosortase (Sortase) Family
9.B.298  The Prokaryotic 4 TMS Protein (PrP4) Family
9.B.299  The Large Prokaryotic COG1615 (COG1615) Family
9.B.300  The 4 TMS DUF420 (DUF420) Family
9.B.301  The Uncharacterized Archaeal/Bacterial 4 - 6 TMS Protein (UABP) Family
9.B.302  The Prokaryotic 6 TMS Protein (Pr6Pr) Family
9.B.303  The Asgard Archaeal 9/10 TMS Protein (AsAr9/10Pr) Family
9.B.304  The Prokaryotic 2 TMS domain Protein (Pr2TM) Family
9.B.306  The Putative Calcium Binding Protein with Similarity to the C-termini of Anoctamins (1.A.17.5) (CBP) Family
9.B.307  The FtsH AAA(+) Zinc metaloprotease (FtsH) Family
9.B.308  The Lettuce Infectious Yellows Virus P5 (LIYV-P5) Family
9.B.309  The DUF2177 (DUF2177) Family
9.B.310  The Putative K+ Channel Protein (K+Ch) Family
9.B.311  The 6-7 TMS TRAM-LAG (TRAM-LAG) Family
9.B.313  The 7 TMS Domain-containing Protein (7DCP) Family
9.B.314  The Eukaryotic 9 TMS DUF747 (DUF747) Family
9.B.315  The Glycoslyphosphatidylinositol (GPI) Membrane Anchoring Protein GWT1 (GWT1) Family
9.B.316  The Nitrosoguanidine Resistance or DUF3533 (NGR) Family
9.B.317  The Complex I Integral Membrane Chaperone, TMEM126 (TMEM126) Family
9.B.318  The YjgJ or DUF898 (DUF898) Family
9.B.319  The DUF1656 Potential Actinobacterial Antimicrobial Peptide (DUF1656) Family
9.B.320  The 7 TMS Asgard Archaeal (7-AA) Family
9.B.321  The Actinobacterial Nutrient-sensing Signal Transduction Pathway Controlling Glutamate Metabolism (SigT) Family
9.B.323  The Putative ABC3 Auxiliary Protein (ABC3-AP) Family
9.B.324  The Pore-forming S-layer protein (S-layer) Family
9.B.325  The Putative ABC4 (ABC4) Family
9.B.326  The Transmembrane Apical Trachael Tube Apnoia (Apn) Family
9.B.328  The Lactobacillus 9 TMS Membrane Protein (L9MP) Family
9.B.329  The Resistin-like Molecule (RELM) Family
9.B.330  The DUF4013 (DUF4013) Family
9.B.331  The ATP Binding Protein (ATP-BP) Family
9.B.332  The Uncharacterized Membrane Protein of 4 TMSs (UMP4) Family
9.B.333  The Uncharacterized Archaeal/Bacterial 5 TMS (UAB5) Family
9.B.334  The Archael N-terminal Transmembrane Domain Linked to a Sensor Kinase or MCP Domain (N-TM/SK/MCP) Family
9.B.335  The Putative Integral Membrane Chaperone Protein (IMCP) Family
9.B.336  The Lokiarchaeum-specific 4 TMS Membrane Protein (L4MP) Family
9.B.337  The Uncharacterized Archaeal/Bacterial 4 TMS (UAB4) Family
9.B.339  The 4 TMS Archaeal Membrane Protein (4AMP) Family
9.B.340  The Lokiarchaeota-specific 4 TMS Protein (Lok4P) Family
9.B.342  The Uncharacterized Archaeal/Bacterial 3 - 5 TMS Protein (UAB3-5P) Family
9.B.343  The Uncharacterized Archaeal/Bacterial 6 TMS Protein (UAB6P) Family
9.B.344  The Uncharacterized Archaeal 4 TMS Protein (UA4P) Family
9.B.345  The Uncharacterized Lokiarchaeota-specific 4 TMS Protein (ULok4P) Family
9.B.346  The Uncharacterized Archaeal 4 or 6 TMS Protein (UA4,6P) Family
9.B.347  The DUF2085 Domain-containing Protein (DUF2085) Family
9.B.348  The Uncharacterized Lokiarchaeal 6 TMS Protein (ULok6P) Family
9.B.349  The Uncharacterized Archaeal/Bacterial 6 TMS Protein (UAB6P) Family
9.B.350  The Pseudorabies Virus Protein UL56 (UL56) Family
9.B.351  The Lantibiotic Immunity Protein (LIP) Family
9.B.353  The Uncharacterized Bacterial/Archaeal 11 TMS Protein (UBAP) Family
9.B.354  The Alteromonas phage P24 Coat Protein (P24CP) Family
9.B.355  The Dentilisin (Dentilisin) Family
9.B.356  The TMEM31 (TMEM31) Family
9.B.357  The Bacterial Envelope Biogenesis (BEB) Family
9.B.358  The DUF350 domain-containing (DUF350) Family
9.B.359  The Large Uncharacterized Protein (LUP9) Family
9.B.360  The Autism-related TMEM187 (TMEM187) Family
9.B.361  The Small 4 TMS Protein (S4P) Family
9.B.362  The FAM134 Reticulon Protein (FAM134) Family
9.B.363  The Divergen PAP2 (PAP2) Family
9.B.364  The Putative Arabinosyltransferase B (AraTB) Family
9.B.365  The Putative 4 - 5 TMS DoxD (DoxD) superfamily
9.B.366  The TMEM117 (TMEM117) Family
9.B.367  The Plasmodium falciparum virulence factor trafficking system (PfVFTS) Family
9.B.368  The TMEM194A (TMEM194A) Family
9.B.369  The Van Gogh-like Protein (VANGL) Family
9.B.370  The Uncharacterized 1 N-terminal TMS (U1TMS) Family
9.B.371  The PaaI Thioesterase (PTE) Family
9.B.375  The SARS3b Protein (SARS3b) Family
9.B.376  The SARS9b (SARS9b) Family
9.B.377  The beta-Coronavirus Non-Structural NS3a protein (NS3a) Family
9.B.378  The Coronavirus Non-Structural Protein 3B (CV-NS3b) Family
9.B.379  The Coronavirus Orf4b Membrane Protein (ORF4b) Family
9.B.381  The DUF2755 or YaiY (DUF2755) Family
9.B.382  The DUF2754 domain or YaiZ (DUF2754) Family
9.B.383  The DUF2637 (DUF2637) Family
9.B.385  The TMEM39A or SUSR2 (TMEM39A) Family
9.B.386  The Ceroid-Lipofuscinosis Neuronal Protein-6 (CLN6) Family
9.B.387  The Viral Latent Membrane Protein (VLMP) Family
9.B.389  The TMEM88 (TMEM88) Family
9.B.391  The Eukaryotic Inner Membrane Peptidase Complex (IMPC) Family
9.B.392  The Golgi Apparatus Golgin (Golgin) Family
9.B.393  The DUF2231 (DUF2231) Family
9.B.394  The Pentapeptide Repeat-containing Protein (PPRP) Family
9.B.395  The Uncharacterized Prokaryotic Membrane Protein (UPMP) Family
9.B.396  The Uncharacterized Prokaryotic Membrane Protein-2 (UPMP2) Family
9.B.397  The Uncharacterized Prokaryotic Membrane Protein-3 (UPMP3) Family
9.B.398  The Uncharacterized Prokaryotic Membrane Protein-4 (UPMP4) Family
9.B.399  The Merozoite Surface Protein (MSP) Family
9.B.400  The Uncharacterized Prokaryotic Membrane Protein-6 (UPMP6) Family
9.B.401  The DUF1761 (DUF1761) Family
9.B.402  The 5 TMS Uncharacterized Archaeal/Bacterial Protein-13 (UABP13) Family
9.B.403  The 4 TMS Uncharacterized Archaeal/Bacterial Protein-14 (UABP14) Family
9.B.404  The Uncharacterized Archaeal/Bacterial 8 TMS Protein-15 (UABP15) Family
9.B.405  The Uncharacterized Ubiquitous Protein-16 (UUP1) Family
9.B.407  The 6 TMS Uncharacterized Archaeal/Bacterial Protein-18 (UABP18) Family
9.B.408  The DUF401 (DUF401) Family
9.B.409  The Babesia bovis 10 TMS Secreted Membrane Protein (Bb-Mtm) Family
9.B.410  The Viral E3 CR1 (E3-CR1) Family
9.B.411  The Prominin (Prominin) Family
9.B.412  The Cercozoan Amoeba Octotrico Peptide Repeat (CAOPR) Family
9.B.413  The TMEM119 (TMEM119) Family
9.B.414  The Putative Transporter Auxiliary Factor AuxA (AuxA) Family
9.B.415  The Putative Transporter Auxiliary Factor AuxB (AuxB) Family
9.B.417  The MCFD2/LMAN1 Complex Receptor (MLM-CR) Family
9.B.418  The Insulin-induced Gene 1 & 2 Protein (INSIG) Family
9.B.419  The Transmembrane 127 (TMEM127) Family
9.B.420  The Triggering Receptor Expressed on Myeloid Cells 2 (TREM2) Family
9.B.421  The Sanpodo (Spdo) Family
9.B.422  The Transmembrane Protein-26 (TMEM26) Family
9.B.423  The Tysrosinase (TYR) Family
9.B.424  The Uncharacterized 6 TMS Protein (U6P) Family
9.B.425  The Uncharacterized 12 TMS Transmembrane Protein (U12TP) Family
9.B.426  The DUF4175/4401 (DUF4175/4401) Family
9.B.427  The Uncharacterized 6 TMS Protein (U6TP) Family
9.B.428  The Uncharacterized Transmembrane Protein (UTMP) Family
9.B.429  The Two TMS DUF412 (DUF412) Family
9.B.430  The 4 TMS DUF2269 (DUF2269) Family
9.B.431  The Uncharacterized Protein of ~110 aas and 1 TMS (UF-1) Family
9.B.432  The Odorant Binding Protein (OBP) Family
9.B.433  The Progesterone Receptor Membrane-associated Component 2 (PGRMC2) Family
9.B.434  The Adipogenin (Adig) Family
9.B.436  The Plasmodium Plasma Membrane Resident Transporter 1 (PMRT1) Family
9.B.437  The ESCRT-interacting Dense Granule Protein GRA64 (GRA64) Family
9.B.438  The Trans Membrane Protein TMEM218 (TMEM218) Family
9.B.439  The Trypanosoma P166 Protein (P166) Family
9.B.440  The Large 14 - 16 TMS Putative Transporter (LPT) Family
9.B.441  The Symetrical 8 + 8 TMS Protein (S88P) Family
9.B.442  The Sar TMS10 Membrane Protein (S10MP) Family
9.B.443  The Plant Auxin Binding Protein Receptor (P-ABP-R) Family
9.B.444  The Uncharacterized YjeO/YgiZ (YjeO/YgiZ) Family
9.B.445  The Apolipoprotein A2 (ALP-A2) Family
9.B.446  The Sterol-regulated Lysoplasmalogenase (TMEM68) Family
9.B.447  The 1-Acyl-sn-Glycerol-3-Phosphate Acyltransferase gamma (AGPAT3) Family
9.B.449  The Oxygen-Regulated Protein (ORP) Family
9.B.450  The Alkane 1-Monooxygenase (A1MO) Family
9.B.451  The Parasitophorous Vacuole Membrane Protein (Pfs16) Family
9.B.452  The Mucin13 (Muc13) Family
9.B.453  The Ninjurin (NINJ) Family
9.B.454  The Transmembrane Mechanosensor, Slg1 (Slg1) Family
9.B.455  The Drosophila Diamond functioning with Dynactin/Dynein (DDDD) Family
9.B.456  The ELMOD3 (ELMOD3) Family
9.B.457  The TMEM164 Acyltransferase (TMEM164) Family
9.B.458  The Lipoprotein E (LPOE) Family
9.B.459  The Mitotic Driver, Wtf (Wtf) Family
9.B.460  The Spiroplasma Cytoskeleton Underlying Motility (SCUM) Family
9.B.461  The ATP-driven Rotary Archaellum (ARA) Family
9.B.462  The Atx1 Copper Ion Chaparone or Transport Protein (Atx1) Family
9.B.463  The Leaf Senescence Related (LSR) Family
9.B.464  The Possible Glycosylase Crh2 (Crh2) Family
9.B.465  The HEAT Repeat-containing Protein 5B (HEATR5B) Family
9.B.466  The DUF1640 Domain-containing Protein (DUF1640) Family
9.B.467  The Transport and Golgi Organization Protein 2 (TANGO) Family
9.B.468  The Hfq RNA Chaparone Protein (Hfq) Family
9.B.469  The Apoptosis-inducing Factor, Mitochondria-associated 1 (AIFM1) Family
9.B.470  The Flavin-containing MonoOxygenase 2 (FMO2) Family
9.B.471  The gamma-glutamyl capsular envelope complex (ggcec) family
9.B.472  Family 9.B.472
9.B.473  Family 9.B.473
9.B.475  Family 9.B.475
9.B.476  Family 9.B.476
9.B.477  Family 9.B.477
9.B.478  Family 9.B.478
9.B.479  Family 9.B.479
9.B.480  Family 9.B.480